ACVR2A: innate immunity interactions
Curated in InnateDB. Organism: Homo sapiens.

- ACVR2A interacts with ACVR1B (physical association). coimmunoprecipitation, lymphocyte, chronic myeloid leukemia cell line, PMID 9032295; coimmunoprecipitation, PMID 8612709; affinity chromatography technology, PMID 8612709; affinity chromatography technology, PMID 9892009
- ACVR2B interacts with ACVR2A (physical association). anti tag coimmunoprecipitation, pituitary gland cell line, PMID 12364468
- BMP2 interacts with ACVR2A (physical association). surface plasmon resonance, PMID 17483092; surface plasmon resonance, PMID 17295905
- ERBB2IP physically interacts with ACVR2A (physical interaction). peptide array, PMID 15123239; unspecified method, PMID 15123239